Porphyrin and chlorophyll metabolism in Faecalibacterium prausnitzii
Subsystem of OptFlux repository model iFap484, a genome-scale metabolic model of Faecalibacterium prausnitzii. It holds 18 reactions and 19 genes.

reaction | equation | compartment | EC | gene rule | PMID
Oxygen Independent coproporphyrinogen-III oxidase | 2 S-Adenosyl-L-methionine_C15H22N6O5S + Coproporphyrinogen III_C36H44N4O8 → 2 CO2_CO2 + 2 L-Methionine_C5H11NO2S + 2 5'-Deoxyadenosine_C10H13N5O3 + Protoporphyrinogen IX_C34H40N4O4 | cytosol | 1.3.98.3, 1.3.99.22 | FAEPRAA2165_00354 and FAEPRAA2165_01963 | -
precorrin-6Y C5,15-methyltransferase | 2 S-Adenosyl-L-methionine_C15H22N6O5S + Precorrin-6B_C44H56N4O16 ⇌ H+ + CO2_CO2 + 2 S-Adenosyl-L-homocysteine_C14H20N6O5S + Precorrin-8X_C45H60N4O14 | cytosol | - | FAEPRAA2165_02904 | -
threonine-phosphate decarboxylas | H+ + O-phospho-L-threonine_C4H10NO6P ⇌ CO2_CO2 + R-1-aminopropan-2-yl phosphate_C3H10NO4P | cytosol | - | FAEPRAA2165_02896 | -
cobalamin biosynthetic protein CobC | ATP_C10H16N5O13P3 + Adenosylcobyrate_C55H76N15O11Co + R-1-aminopropan-2-yl phosphate_C3H10NO4P ⇌ ADP_C10H15N5O10P2 + H+ + Phosphate_H3O4P + Adenosyl cobinamide phosphate_C58H83N16O14PCo | cytosol | - | FAEPRAA2165_02897 | -
cobyrinic acid a,c-diamide synthase | 2 ATP_C10H16N5O13P3 + 2 H2O_H2O + 2 L-Glutamine_C5H10N2O3 + Hydrogenobyrinate_C45H60N4O14 ⇌ 2 ADP_C10H15N5O10P2 + 2 H+ + 2 Phosphate_H3O4P + 2 L-Glutamate_C5H9NO4 + Hydrogenobyrinate a,c-diamide_C45H62N6O12 | cytosol | - | FAEPRAA2165_02903 | -
Glutamyl-tRNA synthetase | ATP_C10H16N5O13P3 + L-Glutamate_C5H9NO4 + tRNA (Glu)_R → Diphosphate_H4O7P2 + AMP_C10H14N5O7P + L-Glutamyl-tRNA(Glu)_C5H7NO3R | cytosol | 6.1.1, 6.1.1.17, 6.1.1.24 | FAEPRAA2165_00290 and FAEPRAA2165_02561 | -
adenosylcobyric acid synthase | 4 ATP_C10H16N5O13P3 + 4 H2O_H2O + 4 L-Glutamine_C5H10N2O3 + AdenosylcobIIIyrinate a,c-diamide_C55H68N11O15Co ⇌ 4 ADP_C10H15N5O10P2 + 4 H+ + 4 Phosphate_H3O4P + 4 L-Glutamate_C5H9NO4 + Adenosylcobyrate_C55H76N15O11Co | cytosol | - | FAEPRAA2165_02895 | -
adenosylcobinamide-phosphate synthase | ATP_C10H16N5O13P3 + Adenosylcobyrate_C55H76N15O11Co + R-1-aminopropan-2-ol_C3H9NO ⇌ ADP_C10H15N5O10P2 + H+ + Phosphate_H3O4P + Adenosyl cobinamide_C58H84N16O11Co | cytosol | - | FAEPRAA2165_02897 | -
Cobinamide adenyltransferase | ATP_C10H16N5O13P3 + H+ + Cobinamide_C48H72N11O8Co ⇌ Inorganic triphosphate_O10P3 + Adenosyl cobinamide_C58H84N16O11Co | cytosol | 2.5.1.17 | FAEPRAA2165_01291 | -
cob(I)alamin adenosyltransferase | ATP_C10H16N5O13P3 + H+ + Cob(I)alamin_C62H88N13O14PCo ⇌ Inorganic triphosphate_O10P3 + Adenosylcobalamin_C72H100N18O17PCo | cytosol | 2.5.1.17 | FAEPRAA2165_01291 | -
precorrin-3B C17-methyltransferase | S-Adenosyl-L-methionine_C15H22N6O5S + Precorrin-3B_C43H50N4O17 ⇌ 2 H+ + S-Adenosyl-L-homocysteine_C14H20N6O5S + Precorrin-4_C44H52N4O17 | cytosol | - | FAEPRAA2165_02906 | -
precorrin-4 C11-methyltransferase | S-Adenosyl-L-methionine_C15H22N6O5S + Precorrin-4_C44H52N4O17 ⇌ H+ + S-Adenosyl-L-homocysteine_C14H20N6O5S + Precorrin-5_C45H54N4O17 | cytosol | - | FAEPRAA2165_02908 | -
precorrin-8X methylmutase | H+ + Precorrin-8X_C45H60N4O14 ⇌ Hydrogenobyrinate_C45H60N4O14 | cytosol | - | FAEPRAA2165_02894 | -
precorrin-6X reductase | 3 H+ + NADPH_C21H30N7O17P3 + Precorrin-6A_C44H54N4O16 ⇌ NADP+_C21H28N7O17P3 + Precorrin-6B_C44H56N4O16 | cytosol | - | FAEPRAA2165_02905 | -
cob(I)alamin adenosyltransferase | ATP_C10H16N5O13P3 + cobIyrinate a,c diamide ⇌ AdenosylcobIIIyrinate a,c-diamide_C55H68N11O15Co + Triphosphate_H5O10P3 | cytosol | - | FAEPRAA2165_01291 | -
Nicotinate-nucleotide dimethylbenzimidazole phosphoribosyltransferase | Nicotinate D-ribonucleotide_C11H14NO9P + 5,6-Dimethylbenzimidazole_C9H10N2 → H+ + Nicotinate_C6H5NO2 + N1-(5-Phospho-alpha-D-ribosyl)-5,6-dimethylbenzimidazole_C14H19N2O7P | cytosol | 2.4.2.21 | FAEPRAA2165_02902 | -
alpha-ribazole 5-phosphate phosphatase | H2O_H2O + N1-(5-Phospho-alpha-D-ribosyl)-5,6-dimethylbenzimidazole_C14H19N2O7P → Phosphate_H3O4P + N1-(alpha-D-ribosyl)-5,6-dimethylbenzimidazole_C14H18N2O4 | cytosol | 3.1.3.73 | FAEPRAA2165_00473 and FAEPRAA2165_01290 and FAEPRAA2165_02898 | -
Adenosylcobalamin 5'-phosphate synthase | Adenosine-GDP-cobinamide_C68H95N21O21P2Co + N1-(alpha-D-ribosyl)-5,6-dimethylbenzimidazole_C14H18N2O4 → H+ + GMP_C10H14N5O8P + Adenosylcobalamin_C72H100N18O17PCo | cytosol | 2.7.8.26 | FAEPRAA2165_02900 | -

Genes: FAEPRAA2165_00354, FAEPRAA2165_01963, FAEPRAA2165_00290, FAEPRAA2165_02561, FAEPRAA2165_02906, FAEPRAA2165_02908, FAEPRAA2165_02905, FAEPRAA2165_02904, FAEPRAA2165_02894, FAEPRAA2165_02903, FAEPRAA2165_01291, FAEPRAA2165_02895, FAEPRAA2165_02897, FAEPRAA2165_02896, FAEPRAA2165_02900, FAEPRAA2165_00473, FAEPRAA2165_01290, FAEPRAA2165_02898, FAEPRAA2165_02902